CADPS (Ca++-dependent secretion activator)
Signalling relations curated in SPIKE. Organism: Homo sapiens.

Interacts with: PIP5K1A (IP) [PMID 16169070]; LUC7L2 (IP) [PMID 16169070]